cytosolic NADPH production (yeast) (MetaCyc pathway; reactions matched in BKMS-react)

1. D-glucose 6-phosphate + NADP+ = 6-phospho-D-glucono-1,5-lactone + NADPH + H+
   enzyme: glucose-6-phosphate dehydrogenase [NAD(P)+] (EC 1.1.1.363) [Homo sapiens H6PD; Mus musculus H6pd]; glucose 1-dehydrogenase [NAD(P)+] (EC 1.1.1.47) [Homo sapiens H6PD; Mus musculus H6pd; Escherichia coli K-12 ygfF; Bacillus subtilis subsp. subtilis str. 168 ycdF, gdh]; glucose-6-phosphate dehydrogenase (NADP+) (EC 1.1.1.49) [Homo sapiens G6PD; Mus musculus G6pdx, G6pd2; Saccharomyces cerevisiae S288C ZWF1; Escherichia coli K-12 zwf; Arabidopsis thaliana G6PD1, G6PD2, G6PD3, G6PD5, G6PD6; Bacillus subtilis subsp. subtilis str. 168 zwf]
   note: natural substrates
   ids: KEGG R00835; MetaCyc GLU6PDEHYDROG-RXN,RXN-14819; SABIO-RK 1176,6509; BRENDA BR29312
2. acetaldehyde + NADP+ + H2O = acetate + NADPH + H+
   enzyme:  (EC 1.2.1); aminobutyraldehyde dehydrogenase (EC 1.2.1.19) [Homo sapiens ALDH1A1, ALDH9A1, ALDH2; Mus musculus Aldh1a1, Aldh9a1, Aldh2; Escherichia coli K-12 patD, puuC; Arabidopsis thaliana ALDH10A8, ALDH10A9]; succinate-semialdehyde dehydrogenase (NAD+) (EC 1.2.1.24) [Homo sapiens ALDH2, ALDH5A1; Mus musculus Aldh2, Aldh5a1; Escherichia coli K-12 puuC; Arabidopsis thaliana ALDH5F1]; 2,5-dioxovalerate dehydrogenase (EC 1.2.1.26) [Bacillus subtilis subsp. subtilis str. 168 gucD]; aldehyde dehydrogenase (NAD+) (EC 1.2.1.3) [Homo sapiens ALDH1A1, ALDH1B1, ALDH3A2, ALDH3B2, ALDH7A1, ALDH9A1, ALDH2; Mus musculus Aldh1a1, Aldh1a7, Aldh1b1, Aldh3a2, Aldh3b2, Aldh3b3, Aldh7a1, Aldh9a1, Aldh2; Saccharomyces cerevisiae S288C ALD2, ALD3, HFD1; Arabidopsis thaliana ALDH22A1, ALDH2B4, ALDH2B7, ALDH2C4, ALDH3F1, ALDH3H1, ALDH3I1, ALDH7B4; Bacillus subtilis subsp. subtilis str. 168 ywdH, aldX, dhaS, aldY]; retinal dehydrogenase (EC 1.2.1.36) [Homo sapiens ALDH1A1, ALDH1A2, ALDH1A3, ALDH1B1, ALDH2; Mus musculus Aldh1a1, Aldh1a2, Aldh1a3, Aldh1b1, Aldh2]; phenylacetaldehyde dehydrogenase (EC 1.2.1.39) [Escherichia coli K-12 feaB]; aldehyde dehydrogenase (NADP+) (EC 1.2.1.4) [Saccharomyces cerevisiae S288C ALD5, ALD6; Escherichia coli K-12 aldB]; aldehyde dehydrogenase [NAD(P)+] (EC 1.2.1.5) [Homo sapiens ALDH3A1, ALDH3B1; Mus musculus Aldh3a1, Aldh3b1; Saccharomyces cerevisiae S288C ALD4]; betaine-aldehyde dehydrogenase (EC 1.2.1.8) [Homo sapiens ALDH7A1; Mus musculus Aldh7a1; Escherichia coli K-12 betA, betB; Arabidopsis thaliana ALDH10A8, ALDH10A9; Bacillus subtilis subsp. subtilis str. 168 gbsA]; L-glutamate gamma-semialdehyde dehydrogenase (EC 1.2.1.88) [Homo sapiens ALDH4A1; Mus musculus Aldh4a1; Saccharomyces cerevisiae S288C PUT2; Escherichia coli K-12 putA; Arabidopsis thaliana ALDH12A1; Bacillus subtilis subsp. subtilis str. 168 putC, rocA]
   note: NAD+ (ec 1.2.1.5, see R00710); natural substrates
   ids: KEGG R00711; MetaCyc RXN0-3962; SABIO-RK 541; BRENDA BS231682
3. D-isocitrate + NADP+ = 2-oxoglutarate + CO2 + NADPH
   enzyme: isocitrate dehydrogenase (NADP+) (EC 1.1.1.42) [Homo sapiens IDH1, IDH2; Mus musculus Idh1, Idh2; Saccharomyces cerevisiae S288C IDP2, IDP3, IDP1; Escherichia coli K-12 icd; Arabidopsis thaliana CICDH, At5g14590, ICDH; Bacillus subtilis subsp. subtilis str. 168 icd]
   note: natural substrates
   ids: MetaCyc ISOCITDEH-RXN; SABIO-RK 14842,15247; BRENDA BS370920
4. ATP + NAD+ = ADP + NADP+
   enzyme: NAD+ kinase (EC 2.7.1.23) [Homo sapiens NADK2, NADK; Mus musculus Nadk2, Nadk; Saccharomyces cerevisiae S288C UTR1; Escherichia coli K-12 nadK; Arabidopsis thaliana NADK1, NADK2, NADKC; Bacillus subtilis subsp. subtilis str. 168 ppnKA, nadK2]; NAD+ 3'-kinase (EC 2.7.1.236);  (EC 2.7.1.M29)
   note: natural substrates
   ids: KEGG R00104; MetaCyc NAD-KIN-RXN,RXN-22703; SABIO-RK 47; BRENDA BR47763,BR53427
5. ATP + NADH = ADP + NADPH
   enzyme: NAD+ kinase (EC 2.7.1.23) [Homo sapiens NADK2, NADK; Mus musculus Nadk2, Nadk; Saccharomyces cerevisiae S288C UTR1; Escherichia coli K-12 nadK; Arabidopsis thaliana NADK1, NADK2, NADKC; Bacillus subtilis subsp. subtilis str. 168 ppnKA, nadK2]; NADH kinase (EC 2.7.1.86) [Saccharomyces cerevisiae S288C POS5, YEF1; Arabidopsis thaliana NADK3, NADK1];  (EC 2.7.1.M29)
   note: natural substrates
   ids: KEGG R00105; MetaCyc NADH-KINASE-RXN; SABIO-RK 685; BRENDA BR47811
Gene names in square brackets are Swiss-Prot proteins with that EC number.